OGDHL mutation
KEGG variant 55753v1, Homo sapiens
Type: Loss of function
Gene: OGDHL  oxoglutarate dehydrogenase L

## Variations
* mutations; OmimVar: 617513

## Networks
* Citrate cycle and pyruvate metabolism (nt06031)

## Diseases
* Yoon-Bellen neurodevelopmental syndrome (H02562)

## References
* Yap ZY et al. Bi-allelic variants in OGDHL cause a neurodevelopmental spectrum disease featuring epilepsy, hearing loss, visual impairment, and ataxia. Am J Hum Genet 108:2368-2384 (2021) doi:10.1016/j.ajhg.2021.11.003
